Pathway figure: Impact of COVID-19 on populations living at high altitude: Role of hypoxia-inducible factors (HIFs) signaling pathway in SARS-CoV-2 infection and replication
Paper: The impact of COVID-19 on populations living at high altitude: Role of hypoxia-inducible factors (HIFs) signaling pathway in SARS-CoV-2 infection and replication. Christian Albert Devaux, et al. Front Physiol. 2022;13:960308. PMC9454615, F5
Text mining of the figure suggests these Homo sapiens genes: TRAF6, TRAF3, IRF7, MYD88, TLR3, TMPRSS2, IRF3, TRPA1
Text mining of the figure suggests these Mus musculus genes: Traf6, Traf3, Irf7, Myd88, wam, Tlr3, Tmprss2, Irf3, Ie, Rig1, Trpa1, Hif1a

Caption: Schematic diagram illustrating six of the potential curcumin targets during SARS-CoV-2 infection of susceptible cells with a specific focus on: Left: viral entry pathway (right panel, targets 1–3) and, Right: Ang II induced hypoxia pathway (left panel, targets 4–6). Regarding the viral entry pathway, curcumin prevents the binding of the SARS-CoV-2 S protein to the ACE2 receptor by binding to both proteins (1,2). In addition, curcumin prevents endosomal acidification required for the initiation of viral replication (3). Regarding the Ang II pathway, curcumin inhibit ACE1 (4), thus preventing the accumulation of Ang II. Moreover, curcumin prevents hypoxia-induced HIF1-α upregulation (5) and p300 acetyl transferase activity within the HIF1-α/β/CBP-p300 complex (6). Upper left, chemical structure of curcumin (diferuloylmethane). Effects of curcumin on Trp ion channels such as TrpA1 and TrpV1, have also been reported (not shown). ACE: Angiotensin converting enzyme; Ang: Angiotensin; AT1R: Ang II type I receptor; CBP/p300: Histone acetyltransferases CREB Binding Protein (CBP)/p300; IRF: Interferon regulatory factor; MDA: Melanoma differentiation-associated gene; MVAs: Mitochondrial antiviral-signal protein; RIG: Retinoic acid inducible gene; TMPRSS2: Transmembrane serine protease two; TLR: Toll like receptor; TRAF: Tumour necrosis factor receptor-associated factor; TRIF: TIR-domain-containing adapter-inducing interferon.
